a neolactoside IV(3)-alpha-NeuAc-nLc4Cer + UDP-N-acetyl-alpha-D-galactosamine = a neolactoside IV(4)-GalNAc,IV(3)-alpha-NeuAc-nLc4Cer + UDP + H(+)
Rhea reaction RHEA:82011

Left side:
- a neolactoside IV(3)-alpha-NeuAc-nLc4Cer [α-Neu5Ac-(2→3)-β-D-Gal-(1→4)-β-D-GlcNAc-(1→3)-β-D-Gal-(1→4)-β-D-Glc-(1↔1')-Cer(1−)]: CHEBI:90390; formula C41H66N3O31R2, charge -1; SMILES *C(=O)N[C@@H](CO[C@@H]1O[C@H](CO)[C@@H](O[C@@H]2O[C@H](CO)[C@H](O)[C@H](O[C@@H]3O[C@H](CO)[C@@H](O[C@@H]4O[C@H](CO)[C@H](O)[C@H](O[C@]5(C(=O)[O-])C[C@H](O)[C@@H](NC(C)=O)[C@H]([C@H](O)[C@H](O)CO)O5)[C@H]4O)[C@H](O)[C@H]3NC(C)=O)[C@H]2O)[C@H](O)[C@H]1O)[C@@H](*)O
- UDP-N-acetyl-alpha-D-galactosamine [UDP-N-acetyl-α-D-galactosamine(2−)]: CHEBI:67138; formula C17H25N3O17P2, charge -2; SMILES CC(=O)N[C@H]1[C@@H](OP(=O)([O-])OP(=O)([O-])OC[C@H]2O[C@@H](n3ccc(=O)[nH]c3=O)[C@H](O)[C@@H]2O)O[C@H](CO)[C@H](O)[C@@H]1O
Right side:
- a neolactoside IV(4)-GalNAc,IV(3)-alpha-NeuAc-nLc4Cer [N-acetyl-α-neuraminosyl-(2→3)-[N-acetyl-β-D-galactosaminyl-(1→4)]-β-D-galactosyl-(1→4)-N-acetyl-β-D-glucosaminyl-(1→3)-β-D-galactosyl-(1→4)-β-D-glucosyl-(1↔1')-ceramide(1−)]: CHEBI:145079; formula C49H79N4O36R2, charge -1; SMILES [1*][C@@H](O)[C@H](CO[C@@H]1O[C@H](CO)[C@@H](O[C@@H]2O[C@H](CO)[C@H](O)[C@H](O[C@@H]3O[C@H](CO)[C@@H](O[C@@H]4O[C@H](CO)[C@H](O[C@@H]5O[C@H](CO)[C@H](O)[C@H](O)[C@H]5NC(C)=O)[C@H](O[C@]5(C(=O)[O-])C[C@H](O)[C@@H](NC(C)=O)[C@H]([C@H](O)[C@H](O)CO)O5)[C@H]4O)[C@H](O)[C@H]3NC(C)=O)[C@H]2O)[C@H](O)[C@H]1O)NC([2*])=O
- UDP [UDP(3−)]: CHEBI:58223; formula C9H11N2O12P2, charge -3; SMILES O=c1ccn([C@@H]2O[C@H](COP(=O)([O-])OP(=O)([O-])[O-])[C@@H](O)[C@H]2O)c(=O)[nH]1
- H(+) [hydron]: CHEBI:15378; formula H, charge 1; SMILES [H+]
Reaction SMILES (left to right): *C(=O)N[C@@H](CO[C@@H]1O[C@H](CO)[C@@H](O[C@@H]2O[C@H](CO)[C@H](O)[C@H](O[C@@H]3O[C@H](CO)[C@@H](O[C@@H]4O[C@H](CO)[C@H](O)[C@H](O[C@]5(C(=O)[O-])C[C@H](O)[C@@H](NC(C)=O)[C@]([H])([C@H](O)[C@H](O)CO)O5)[C@H]4O)[C@H](O)[C@H]3NC(C)=O)[C@H]2O)[C@H](O)[C@H]1O)[C@@H](*)O.CC(=O)N[C@H]1[C@@H](OP(=O)([O-])OP(=O)([O-])OC[C@H]2O[C@@H](N3C=CC(=O)NC3=O)[C@H](O)[C@@H]2O)O[C@H](CO)[C@H](O)[C@@H]1O>>[1*][C@@H](O)[C@H](CO[C@@H]1O[C@H](CO)[C@@H](O[C@@H]2O[C@H](CO)[C@H](O)[C@H](O[C@@H]3O[C@H](CO)[C@@H](O[C@@H]4O[C@H](CO)[C@H](O[C@@H]5O[C@H](CO)[C@H](O)[C@H](O)[C@H]5NC(C)=O)[C@H](O[C@]5(C(=O)[O-])C[C@H](O)[C@@H](NC(C)=O)[C@]([H])([C@H](O)[C@H](O)CO)O5)[C@H]4O)[C@H](O)[C@H]3NC(C)=O)[C@H]2O)[C@H](O)[C@H]1O)NC([2*])=O.O=C1C=CN([C@@H]2O[C@H](COP(=O)([O-])OP(=O)([O-])[O-])[C@@H](O)[C@H]2O)C(=O)N1.[H+]
Status: approved, chemically balanced.
Gene Ontology function: GO:0047233 N-acetylneuraminylgalactosylglucosylceramide beta-1,4-N-acetylgalactosaminyltransferase activity
Specific form of: an N-acetyl-alpha-neuraminyl-(2->3)-beta-D-galactosyl derivative + UDP-N-acetyl-alpha-D-galactosamine = an N-acetyl-beta-D-galactosaminyl-(1->4)-[N-acetyl-alpha-neuraminyl-(2->3)]-beta-D-galactosyl derivative + UDP + H(+) (RHEA:81947)

Enzymes curated in Swiss-Prot (2 proteins, 2 organisms):
- Homo sapiens (Human): B4GALNT2, N-acetylneuraminylgalactosylglucosyl-glucoside beta-1,4-N- acetylgalactosaminyltransferase 2 (Q8NHY0; physiological direction left-to-right; curator inference; PMID:16024623)
- Mus musculus (Mouse): B4galnt2, Beta-1,4 N-acetylgalactosaminyltransferase 2 (Q09199; physiological direction left-to-right; by similarity)

Literature: PMID:16024623, PMID:7890749, PMID:1445260, PMID:4008478, PMID:2425965
